Osthenol (cpd18061) in ModelSEED biochemistry

formula C14H14O3, charge 0; SMILES CC(C)=CCc1c(O)ccc2ccc(=O)oc12; InChIKey RAKJVIPCCGXHHS-UHFFFAOYSA-N

Synonyms: 7-hydroxy--2H-1-benzopyran-2-one; 7-hydroxy-8-(3-methyl-2-butenyl)-2H-1-benzopyran-2-one; 7-hydroxy-8-(3-methyl-but-2-enyl)coumarin; 7-hydroxy-8-prenylcoumarin; 8-(3-methylbut-2-en-1-yl)umbelliferone; 8-prenylumbelliferone

KEGG C18080; MetaCyc CPD-9838; ChEBI 81485

Formed in:
- DMAPP + Umbelliferone => PPi + Osthenol (rxn42850, EC 2.5.1.139)
Consumed in:
- Osthenol => Columbianetin (rxn25767)
- Osthenol => Umbelliferone (rxn28491)